A compound

[Properties]
* Formula: C40H64O12
* Exact mass: 736.4398
* Mol weight: 736.93

This compound is Nonactin.
KEGG compound C11186

[Cross-references]
* CAS: 6833-84-7
* PubChem: 13367
* ChEBI: 7614
* J-GLOBAL: J9.825F
